Organism: Mus musculus
Source: UbiBrowser, known E3 ligase substrates

Substrates (1):
- Smad4 (SMAD family member 4): PMID 22199232

E3 family: RING
E3 ubiquitin ligase: Trim33 (tripartite motif-containing 33)
